beta-PC-M6 (cpd31176) in ModelSEED biochemistry

formula C27H35NO3, charge 0, mass 421.2617; SMILES CC(C)(O)[C@H]1O[C@H]2CC[C@@]3(C)[C@@H](CC[C@H]4Cc5c([nH]c6ccccc56)[C@@]43C)C2=C[C@H]1O; InChIKey FROHWGGMFSFTTA-PEYQONPESA-N

Synonyms: beta-10-Hydroxy-12-demethyl-11,12-dehydropaspaline; beta-10-hydroxy-12-demethyl-11,12-dehydropaspaline

KEGG C20535; MetaCyc CPD-16742

Formed in:
- NADPH + O2 + H+ + 12-Demethyl-11,12-dehydropaspaline => H2O + NADP + beta-PC-M6 (rxn40178)
- 4 O2 + 4 Reduced flavin + Paspaline <=> 5 H2O + Formate + 5 H+ + 4 Flavin + beta-PC-M6 (rxn42065)
Consumed in:
- NADPH + O2 + H+ + beta-PC-M6 => 2 H2O + NADP + 13-Desoxypaxilline (rxn40179)
- O2 + Reduced flavin + beta-PC-M6 <=> 2 H2O + H+ + Flavin + 13-Desoxypaxilline (rxn42602)